TPX2 (TPX2, microtubule-associated, homolog (Xenopus laevis))
Signalling relations curated in SPIKE. Organism: Homo sapiens.

Upstream: AURKA activates (+) TPX2 by phosphorylation [Marumoto 2005, PMID 15630414]
Upstream: ATM regulates (effect not stated) TPX2 by phosphorylation [Matsuoka 2007, PMID 17525332]
Downstream: TPX2 regulates (effect not stated) HMMR by physical interaction [Maxwell 2005, PMID 15705883]
Downstream: TPX2 activates (+) Mitotic Spindle, acting on CDCA8 [Gruss 2002, PMID 12389033]
Downstream: TPX2 activates (+) AURKA by physical interaction [Marumoto 2005, PMID 15630414]
Interacts with: PIK3R1 [PMID 17474147]; AURKA (Y2H) [PMID 14580337, 17145710]; NCK1 [PMID 17474147]; CRK [PMID 17474147]; GRB2 [PMID 17474147]; AHSA1 [PMID 17474147]